A lipid-related gene of Homo sapiens (LIPID MAPS Proteome Database).

EC Number: 1.14.13.15
Summary: This gene encodes a member of the cytochrome P450 superfamily of enzymes. The cytochrome P450 proteins are monooxygenases which catalyze many reactions involved in drug metabolism and synthesis of cholesterol, steroids and other lipids. This mitochondrial protein oxidizes cholesterol intermediates as part of the bile synthesis pathway. Since the conversion of cholesterol to bile acids is the major route for removing cholesterol from the body, this protein is important for overall cholesterol homeostasis. Mutations in this gene cause cerebrotendinous xanthomatosis, a rare autosomal recessive lipid storage disease. [provided by RefSeq, Jul 2008]
Catalytic Activity: 5-beta-cholestane-3-alpha,7-alpha,12-alpha- triol + 3 NADPH + 3 O(2) = (25R)-3-alpha,7-alpha,12-alpha- trihydroxy-5-beta-cholestan-26-oate + 3 NADP(+) + 4 H(2)O.
Cofactor: Name=heme; Xref=ChEBI
Disease: Cerebrotendinous xanthomatosis (CTX) [MIM
Function: Catalyzes the first step in the oxidation of the side chain of sterol intermediates; the 27-hydroxylation of 5-beta- cholestane-3-alpha,7-alpha,12-alpha-triol. Has also a vitamin D3- 25-hydroxylase activity.
Pathway: Hormone biosynthesis; cholecalciferol biosynthesis.
Similarity: Belongs to the cytochrome P450 family.
Subcellular Location: Mitochondrion membrane.
KEGG pathways: PPAR signaling pathway; Primary bile acid biosynthesis
GO function: cholestanetriol 26-monooxygenase activity (IEA); cholesterol 26-hydroxylase activity (IEA); heme binding (IEA); iron ion binding (IEA); steroid hydroxylase activity (TAS); vitamin D3 25-hydroxylase activity (IEA)
GO process: bile acid biosynthetic process (TAS); bile acid metabolic process (TAS); cholesterol metabolic process (IEA); small molecule metabolic process (TAS); sterol metabolic process (TAS); xenobiotic metabolic process (TAS)
GO component: mitochondrial inner membrane (IEA); mitochondrial matrix (TAS)
Domains: Cytochrome P450; Cytochrome P450, E-class, group I; Cytochrome P450, conserved site

This is CYP27A1, cytochrome P450, family 27, subfamily A, polypeptide 1 (Homo sapiens).